FBXO4 (F-box protein 4)
Signalling relations curated in SPIKE. Organism: Homo sapiens.

- Member of: SCF-FBX4-aLpha-B Crystallin (complex)
- Interacts with: CUL1 (Y2H) [PMID 17145710, 17353931]; SKP1 (Y2H) [PMID 10531035, 17145710, 17353931]; TERF1 (Y2H) [PMID 17145710]; NEDD8 (Y2H) [PMID 17145710, 17353931]